1,6-anhydro-N-acetylmuramate degradation in Burkholderia cenocepacia (strain ATCC BAA-245 / DSM 16553 / LMG 16656 / NCTC 13227 / J2315 / CF5610) (Burkholderia cepacia (strain J2315))

Class: Amino-sugar metabolism

Member: Anhydro-N-acetylmuramic acid kinase, gene anmK (BceJ2315_32840), UniProt B4EET3, EC 2.7.1.170
  1,6-anhydro-N-acetyl-beta-muramate + ATP + H2O = N-acetyl-D-muramate 6-phosphate + ADP + H(+) [RHEA:24952]
  Function: Catalyzes the specific phosphorylation of 1,6-anhydro-N-acetylmuramic acid (anhMurNAc) with the simultaneous cleavage of the 1,6-anhydro ring, generating MurNAc-6-P. Is required for the utilization of anhMurNAc either imported from the medium or derived from its own cell wall murein, and thus plays a role in cell wall recycling.
  Evidence for the pathway: by sequence model
